Ingenuity Pathway Analysis (IPA) on genes modulated by BaP in S-enriched MCF-7 cell cultures
Influence of cell cycle on responses of MCF-7 cells to benzo[a]pyrene. Hamza Hamouchene, et al. BMC Genomics. 2011;12:333-333. PMC3145607, Figure 6

Ingenuity Pathway Analysis (IPA) on genes modulated by BaP in S-enriched MCF-7 cell cultures. Gene lists of 1.5-fold differentially expressed genes in different phases were imported to IPA software, which revealed the involvement of several pathways and genes in the response to BaP. Two networks are shown here. Red colour denotes up-regulation and green colour denotes down-regulation. The IPA legend is shown in Additional file 6.

Automatic matches of the figure's words to Homo sapiens gene names (unchecked): S100P, MAP2, BTG2, ATF3, JUN, GNAS, SH3RF1, AKAP13, E2F7, PKP4, ATP1A3, CTNND2, PDZD2, ATXN1, BTG3, MAFF, UGT1A6, GCLC, NFE2L2, INPP5D, GDF1, FTL, ARHGAP18, ACO1, NDUFA11
